a holo [PedF polyketide synthase] (cpd48867) in ModelSEED biochemistry

formula C14H26N3O8PR2S, charge 0; SMILES *[NH2+][C@@H](COP(=O)([O-])OCC(C)(C)[C@@H](O)C(=O)NCCC(=O)NCCS)C(*)=O

MetaCyc PedF-PKS

Formed in:
- NADPH + O2 + H+ + a (3S)-3-hydroxy-4-[(4R,6S)-4-hydroxy-6-({2-[(2R,5R,6R)-2-hydroxy-5,6-dimethyl-4-methylideneoxan-2-yl]acetamido}methyl)-3,3-dimethyloxan-2-yl]butanoyl-[PedF polyketide synthase] <=> NADP + CO2 + pederin precursor + a holo [PedF polyketide synthase] (rxn58154)
Consumed in:
- ATP + Glycine + a holo [PedF polyketide synthase] + a 2-[(2R,5R,6R)-2-hydroxy-5,6-dimethyl-4-methylideneoxan-2-yl]acetyl-[PedI polyketide synthase] <=> PPi + AMP + H+ + a 2-{2-[(2R,5R,6R)-2-hydroxy-5,6-dimethyl-4-methylideneoxan-2-yl]acetamido}acetyl-[PedF polyketide synthase] + a holo [PedI polyketide synthase] (rxn58217)
- ATP + 4 NADPH + 2 S-Adenosyl-L-methionine + Glycine + 5 H+ + 4 a malonyl-[PedD acyl-carrier protein] + a holo [PedF polyketide synthase] + a 2-[(2R,5R,6R)-2-hydroxy-5,6-dimethyl-4-methylideneoxan-2-yl]acetyl-[PedI polyketide synthase] <=> H2O + 4 NADP + 4 CO2 + PPi + AMP + 2 S-Adenosyl-homocysteine + 4 a holo [PedD acyl-carrier protein] + a (3S)-3-hydroxy-4-[(4R,6S)-4-hydroxy-6-({2-[(2R,5R,6R)-2-hydroxy-5,6-dimethyl-4-methylideneoxan-2-yl]acetamido}methyl)-3,3-dimethyloxan-2-yl]butanoyl-[PedF polyketide synthase] + a holo [PedI polyketide synthase] (rxn58336)